Jag2 (MGI:MGI:1098270)
GO-CAM causal activity model. Organism: Mus musculus.

Annotated activities:
- Jag2 acts causally upstream of or within epithelial cell apoptotic process involved in palatal shelf morphogenesis (occurs in tongue epithelium; occurs in epithelial cell) [PMID 16607638]
- Jag2 acts causally upstream of or within regulation of cell adhesion [PMID 16607638]
- Jag2 acts causally upstream of or within morphogenesis of embryonic epithelium [PMID 16607638]
- Jag2 acts causally upstream of or within in utero embryonic development [PMID 9531541]
- Jag2 acts causally upstream of or within odontogenesis of dentin-containing tooth [PMID 15721140]
- Jag2 acts causally upstream of or within skeletal system development (results in development of maxilla) [PMID 15721140]
- Jag2 acts causally upstream of or within epithelial cell apoptotic process involved in palatal shelf morphogenesis (occurs in palatal shelf epithelium; occurs in epithelial cell) [PMID 16607638]
- Jag2 acts causally upstream of or within skeletal system development (results in development of mandible) [PMID 15721140]
- Jag2 acts causally upstream of or within respiratory system process [PMID 9531541]
Other statements:
- Jag2 (located in membrane) [PMID 15886206]